MNXR149885: indoleamine 2,3-dioxygenase

Reaction: D-tryptophan + O2 = N-formylkynurenine
Mass and charge balanced.
Compounds:
- D-tryptophan (MNXM1373; chebi:57719), C11H12N2O2, charge 0, SMILES [NH3+][C@H](CC1=CNC2=C1C=CC=C2)C(=O)[O-]
- O2 (MNXM735438; chebi:15379), O2, charge 0, SMILES O=O
- N-formylkynurenine (MNXM727852; chebi:18377), C11H12N2O4, charge 0, SMILES NC(CC(=O)C1=CC=CC=C1NC=O)C(=O)O
EC numbers: 1.13.11.52 (indoleamine 2,3-dioxygenase)

The same reaction in each source database:
- MetaCyc RXN-8664: D-tryptophan + dioxygen => N-formyl-D-kynurenine
